Pathway figure: Schematic illustrating the inhibition of CCR7-mediated activation of the NFKB pathway by Col@PSVs to improve the progression of AS
Paper: Targeted suppression of CCR7/NF-κB signaling by apoptotic body-inspired colchicine nanovesicles halts atherosclerotic progression. Qi Chen, et al. J Nanobiotechnology. 2025;23(NA). PMC12751986, F1
Candidate Homo sapiens genes, from OCR of the figure and alias matching: CCL19, CCL21, CCR7
Candidate Mus musculus genes, from OCR of the figure and alias matching: Ccl19, 106821731, Ccr7, Ps

Caption: Schematic illustrating the inhibition of CCR7-mediated activation of the NF-κB pathway by Col@PSVs to improve the progression of AS. PS, phosphatidylserine; Col, Colchicine; AS, Atherosclerosis; ox-LDL, oxidized low-density lipoprotein
